EC 3.4.24.64: mitochondrial processing peptidase (BRENDA) (part 3 of 4)
Reaction: Release of N-terminal targetting peptides from precursor proteins imported into the mitochondrion, typically with Arg in position P2

KM:
- half-maximal processing of in vitro synthesized precursors to their respective mature forms: F1-ATPase beta-subunit at 1.5 min, cytochrome b2 at 22 min and cytochrome c oxidase at 4 min; Saccharomyces cerevisiae [Böhni 1983b]
- 0.000063 mM for MDH1-21 (pH 7.5, 25°C, mutant E47D); Rattus norvegicus [Kitada 1998]
- 0.000074 mM for MDH1-21 (pH 7.5, 25°C, wild type); Rattus norvegicus [Kitada 1998]
- 0.000085 mM for MDH1-21 (pH 7.5, 25°C, mutant E129A); Rattus norvegicus [Kitada 1998]
- 0.00011 mM for MDH1-21 (pH 7.5, 25°C, mutant E139Aand E75D); Rattus norvegicus [Kitada 1998]
- 0.00013 mM for MDH1-21 (pH 7.5, 25°C, mutant E129D); Rattus norvegicus [Kitada 1998]
- 0.00021 mM for MDH1-21 (pH 7.5, 25°C, mutant E77D); Rattus norvegicus [Kitada 1998]
- 0.00023 mM for MDH1-21 (pH 7.5, 25°C, mutant E75A); Rattus norvegicus [Kitada 1998]
- 0.00024 mM for MDH1-21 (pH 7.5, 25°C, mutant E77A); Rattus norvegicus [Kitada 1998]
- 0.00029 mM for MDH1-21 (pH 7.5, 25°C, mutant E47A); Rattus norvegicus [Kitada 1998]
- 0.00045 mM for MDH1-21 (pH 7.5, 25°C, mutant E79D); Rattus norvegicus [Kitada 1998]
- 0.00085 mM for Abz-TTKLKAAK(Dnp)-NH2 (pH 8.0, 25°C); Homo sapiens [Marcondes 2015]
- 0.00091 mM for MDH1-21 (pH 7.5, 25°C, mutant E79A); Rattus norvegicus [Kitada 1998]
- 0.000941 mM for Abz-FRSGQPLQNKVQLQ-ED(Dnp) (pH 8.0, 25°C); Homo sapiens [Marcondes 2015]
- 0.0011 mM for Abz-IKQSSLLK(Dnp)-NH2 (pH 8.0, 25°C); Homo sapiens [Marcondes 2015]
- 0.0013 mM for Abz-FSSKTTVK(Dnp)-NH2 (pH 8.0, 25°C); Homo sapiens [Marcondes 2015]
- 0.0013 mM for Abz-NLMKKSTK(Dnp)-NH2 (pH 8.0, 25°C); Homo sapiens [Marcondes 2015]
- 0.0018 mM for Abz-VRNFRSGQPLQNKVQ-ED(Dnp) (pH 8.0, 25°C); Homo sapiens [Marcondes 2015]
- 0.0019 mM for Abz-VISSRLEK(Dnp)-NH2 (pH 8.0, 25°C); Homo sapiens [Marcondes 2015]
- 0.0029 mM for Abz-QPLQNKVQ-ED(Dnp) (pH 8.0, 25°C); Homo sapiens [Marcondes 2015]
- 0.0031 mM for ARAARAARAFSTSA (pH 7.4, 30°C); Bos taurus [Song 1998]
- 0.0032 mM for Abz-QPLQAKVQ-ED(Dnp) (pH 8.0, 25°C); Homo sapiens [Marcondes 2015]
- 0.0034 mM for Abz-FQTKVAAK(Dnp)-NH2 (pH 8.0, 25°C); Homo sapiens [Marcondes 2015]
- 0.0038 mM for ARAARAARAFSTAA (pH 7.4, 30°C); Bos taurus [Song 1998]
- 0.0042 mM for Abz-MTAALKTK(Dnp)-NH2 (pH 8.0, 25°C); Homo sapiens [Marcondes 2015]
- 0.0051 mM for Abz-QPLANKVQ-ED(Dnp) (pH 8.0, 25°C); Homo sapiens [Marcondes 2015]
- 0.0062 mM for Abz-WTTGGKAK(Dnp)-NH2 (pH 8.0, 25°C); Homo sapiens [Marcondes 2015]
- 0.0074 mM for ARAARAARAFATSA (pH 7.4, 30°C); Bos taurus [Song 1998]
- 0.0079 mM for ARAARAARAYSTTA (pH 7.4, 30°C); Bos taurus [Song 1998]
- 0.0086 mM for ARAARAARAFSSSA (pH 7.4, 30°C); Bos taurus [Song 1998]
- 0.0095 mM for ARAARAARAFSSAA (pH 7.4, 30°C); Bos taurus [Song 1998]
- 0.0098 mM for ARAARAARAYGSTA (pH 7.4, 30°C); Bos taurus [Song 1998]
- 0.01 mM for Abz-VAAQTKTK(Dnp)-NH2 (pH 8.0, 25°C); Homo sapiens [Marcondes 2015]
- 0.0101 mM for ARAARAARAYGSTA (pH 7.4, 30°C); Bos taurus [Song 1998]
- 0.0103 mM for ARAARAARAFTSSA (pH 7.4, 30°C); Bos taurus [Song 1998]
- 0.0108 mM for ARAARAARAYSSTA (pH 7.4, 30°C); Bos taurus [Song 1998]
- 0.015 mM for ARAARAARAFTSSA (pH 7.4, 30°C); Bos taurus [Song 1998]
- 0.0165 mM for ARAARAARAFSVSA (pH 7.4, 30°C); Bos taurus [Song 1998]
- 0.0173 mM for ARAARAARAFSCSA (pH 7.4, 30°C); Bos taurus [Song 1998]
- 0.0215 mM for ARAARAARAFASAA (pH 7.4, 30°C); Bos taurus [Song 1998]
- 0.0294 mM for ARAARAARAFSASA (pH 7.4, 30°C); Bos taurus [Song 1998]
- 0.0296 mM for ARAARAARAFSAAA (pH 7.4, 30°C); Bos taurus [Song 1998]
- 0.0425 mM for ARAARAARAFAASA (pH 7.4, 30°C); Bos taurus [Song 1998]

kcat:
- 0.0016 s-1 for MDH1-21 (pH 7.5, 25°C, mutant E79A); Rattus norvegicus [Kitada 1998]
- 0.0033 s-1 for Abz-WTTGGKAK(Dnp)-NH2 (pH 8.0, 25°C); Homo sapiens [Marcondes 2015]
- 0.016 s-1 for MDH1-21 (pH 7.5, 25°C, mutant E79D); Rattus norvegicus [Kitada 1998]
- 0.028 s-1 for Abz-NLMKKSTK(Dnp)-NH2 (pH 8.0, 25°C); Homo sapiens [Marcondes 2015]
- 0.036 s-1 for Abz-FSSKTTVK(Dnp)-NH2 (pH 8.0, 25°C); Homo sapiens [Marcondes 2015]
- 0.05 s-1 for Abz-VAAQTKTK(Dnp)-NH2 (pH 8.0, 25°C); Homo sapiens [Marcondes 2015]
- 0.055 s-1 for Abz-IKQSSLLK(Dnp)-NH2 (pH 8.0, 25°C); Homo sapiens [Marcondes 2015]
- 0.057 s-1 for Abz-FQTKVAAK(Dnp)-NH2 (pH 8.0, 25°C); Homo sapiens [Marcondes 2015]
- 0.057 s-1 for Abz-QPLANKVQ-ED(Dnp) (pH 8.0, 25°C); Homo sapiens [Marcondes 2015]
- 0.06 s-1 for MDH1-21 (pH 7.5, 25°C, mutant E129A); Rattus norvegicus [Kitada 1998]
- 0.061 s-1 for Abz-QPLQNKVQ-ED(Dnp) (pH 8.0, 25°C); Homo sapiens [Marcondes 2015]
- 0.07 s-1 for Abz-TTKLKAAK(Dnp)-NH2 (pH 8.0, 25°C); Homo sapiens [Marcondes 2015]
- 0.083 s-1 for Abz-VISSRLEK(Dnp)-NH2 (pH 8.0, 25°C); Homo sapiens [Marcondes 2015]
- 0.0943 s-1 for Abz-QPLQAKVQ-ED(Dnp) (pH 8.0, 25°C); Homo sapiens [Marcondes 2015]
- 0.122 s-1 for Abz-FRSGQPLQNKVQLQ-ED(Dnp) (pH 8.0, 25°C); Homo sapiens [Marcondes 2015]
- 0.163 s-1 for MDH1-21 (pH 7.5, 25°C, mutant E129D); Rattus norvegicus [Kitada 1998]
- 0.19 s-1 for Abz-MTAALKTK(Dnp)-NH2 (pH 8.0, 25°C); Homo sapiens [Marcondes 2015]
- 0.223 s-1 for Abz-VRNFRSGQPLQNKVQ-ED(Dnp) (pH 8.0, 25°C); Homo sapiens [Marcondes 2015]
- 0.3 s-1 for MDH1-21 (pH 7.5, 25°C, mutant E47A); Rattus norvegicus [Kitada 1998]
- 0.533 s-1 for MDH1-21 (pH 7.5, 25°C, mutant E77D); Rattus norvegicus [Kitada 1998]
- 0.7 s-1 for MDH1-21 (pH 7.5, 25°C, mutant E47D); Rattus norvegicus [Kitada 1998]
- 0.833 s-1 for MDH1-21 (pH 7.5, 25°C, mutant E75D); Rattus norvegicus [Kitada 1998]
- 0.916 s-1 for MDH1-21 (pH 7.5, 25°C, mutant E77A); Rattus norvegicus [Kitada 1998]
- 1.33 s-1 for MDH1-21 (pH 7.5, 25°C, mutant E139A); Rattus norvegicus [Kitada 1998]
- 1.4 s-1 for MDH1-21 (pH 7.5, 25°C, wild type); Rattus norvegicus [Kitada 1998]
- 6.08 s-1 for MDH1-21 (pH 7.5, 25°C, mutant E139A); Rattus norvegicus [Kitada 1998]
- 6.08 s-1 for MDH1-21 (pH 7.5, 25°C, mutant E75A); Rattus norvegicus [Kitada 1998]
- 6.08 s-1 for MDH1-21 (pH 7.5, 25°C, mutant E75D); Rattus norvegicus [Kitada 1998]
- 6.08 s-1 for MDH1-21 (pH 7.5, 25°C, mutant E77A); Rattus norvegicus [Kitada 1998]
- 6.08 s-1 for MDH1-21 (pH 7.5, 25°C, mutant E77D); Rattus norvegicus [Kitada 1998]

Specific activity:
- activity of the monomeric beta subunit of HPP is at the limit of detection for this assay (almost zero); Trichomonas vaginalis [Smid 2008]
- 0.000001 µmol/min/mg (artificial fusion protein); Saccharomyces cerevisiae [Yang 1991]
- 0.000003 µmol/min/mg (P25-peptide); Saccharomyces cerevisiae [Yang 1991]
- 0.0000298 µmol/min/mg (ATP synthase subunits 2 and 9); Neurospora crassa [Hawlitschek 1988]
- 0.0023 µmol/min/mg (approx., non-specified fluorescent peptide substrate based on the Trichomonas vaginalis adenylate kinase presequence, processing activity measured for the alpha subunit of HPP when associated with beta subunit of HPP); Trichomonas vaginalis [Smid 2008]
- 1.785 µmol/min/mg (strain JKR 102(YEp13-MAS1), overexpressing MAS1); Saccharomyces cerevisiae [Yang 1991]
- 2.35 µmol/min/mg (strain JKR 102); Saccharomyces cerevisiae [Yang 1991]
- 23.44 µmol/min/mg (strain JKR 102(YEp13-MAS1 plus pCF35-MAS2), overexpressing MAS1 and MAS2); Saccharomyces cerevisiae [Yang 1991]
- 26.78 µmol/min/mg (strain VGA); Saccharomyces cerevisiae [Yang 1991]
- 4.688 µmol/min/mg (strain JKR 102(pCF35-MAS2), overexpressing MAS2); Saccharomyces cerevisiae [Yang 1991]

Function:
- expression of mppA is developmentally regulated; Dictyostelium discoideum [Nagayama 2010]
- malfunction (ablation of the enzyme not only affects processing of mitochondrial matrix proteins but also inhibits the import process itself); Trypanosoma brucei [Desy 2012]
- malfunction (analysis of the mas1 mutant (temperature-sensitive mas1 mutant strain in which mitochondrial processing protease (MPP) is inactive when the cells are shifted to growth at nonpermissive temperature (37 °C)) reveales an increase in protein levels of nonprocessed mitochondrial proteins as well as an elevated membrane potential and increased oxygen consumption in mas1 mitochondria upon growth at nonpermissive temperature is observed. These findings might point toward a response in mas1 cells triggered to counterbalance the proteotoxic stress induced by MPP dysfunction); Saccharomyces cerevisiae [Burkhart 2015]
- malfunction (mutations in the substrate binding glycine-rich loop of the mitochondrial processing peptidase-alpha protein (PMPCA) cause a severe mitochondrial disease); Homo sapiens [Joshi 2016]
- malfunction (reducing enzyme activity induces phosphatase and tensin homologue-induced kinase 1 accumulation at the mitochondrial surface, leading to Parkin recruitment and mitophagy); Homo sapiens [Greene 2012]
- metabolism (the enzyme plays a role in phosphatase and tensin homologue-induced kinase 1 (PINK1) import and mitochondrial quality control via the PINK1-Parkin pathway); Homo sapiens [Greene 2012]
- metabolism (the thylakoid-transfer signal is required for energy-dependent translocation of preproteins into the thylakoid lumen and is removed by the thylakoidal processing peptidase); Arabidopsis thaliana [Endow 2013]
- metabolism (yeast Nfs1 undergoes two steps of proteolytic processing: first it is cleaved by the mitochondrial processing peptidase, MPP, which removes its mitochondrial targeting sequence, and then it is cleaved by a peptidase, designated Icp55, which removes three amino acids from its N-terminus); Saccharomyces cerevisiae [Naamati 2009]
- physiological function (MPP is involved in the transport of nuclear-encoded proteins from the cytosol into mitochondria); Thermus thermophilus [Ohtsuka 2009]
- physiological function (MPP plays an essential role in mitochondrial biogenesis and cell proliferation); Dictyostelium discoideum [Nagayama 2010]
- physiological function (most important processing enzyme that acts on proteins directed to the inner membrane intermembrane space or mitochondrial matrix. Most of the proteins targeted to the mitochondrial matrix or inner membrane present a single cleavage by mitochondrial processing peptidase); Homo sapiens [Marcondes 2015]
- physiological function (primary enzyme responsible for the maturation of the vast majority of nuclear-encoded mitochondrial proteins, which is necessary for life at the cellular level. Analysis of lymphoblastoid cells and fibroblasts from patients homozygous for the PMPCA p.Ala377Thr, a mutation in the alpha subunit of mitochondrial processing peptidase and carriers demonstrate that the mutation impacts both the level of the alpha subunit encoded by PMPCA and the function of mitochondrial processing peptidase. This mutation impacts the maturation process of frataxin, the protein which is depleted in Friedreich ataxia); Homo sapiens [Jobling 2015]

Localisation:
- Nfs1 needs to be processed by MPP to be functional in the mitochondrion and the nucleus, the latter case requires a mechanism that involves reverse translocation of processed Nfs1, i.e. the retrograde movement of Nfs1; Saccharomyces cerevisiae [Naamati 2009]
- reduced complexity of targeting pathways in microsporidian mitosomes, overview; Antonospora locustae [Burri 2006]
- chloroplast; Arabidopsis thaliana [Endow 2013]
- hydrogenosome; Trichomonas vaginalis [Smid 2008]
- membrane; Spinacia oleracea, Solanum tuberosum, Antonospora locustae [Eriksson 1992, Emmermann 1993a, Emmermann 1993b, Burri 2006]
- membrane (beta-MPP, identical with core I protein of ubiquinol cytochrome c reductase complex); Neurospora crassa [Arretz 1994]
- mitochondrial matrix; Homo sapiens, Trypanosoma brucei [Teixeira 2013, Mach 2013]
- mitochondrial matrix (beta and alpha subunit of MPP, Western blot of the mitochondrial subfractions); Dictyostelium discoideum [Nagayama 2008]
- mitochondrial membrane (beta subunit of MPP, not alpha subunit of MPP, Western blot of the mitochondrial subfractions); Dictyostelium discoideum [Nagayama 2008]
- mitochondrion; Saccharomyces cerevisiae, Neurospora crassa, Rattus norvegicus, Solanum tuberosum, Bos taurus, Spinacia oleracea, Thermus thermophilus, Homo sapiens, Arabidopsis thaliana [Rawlings 1991, Kalousek 1993, Miura 1986, Kumamoto 1986, Kleiber 1990, Isaya 1991, Eriksson 1992, Emmermann 1993a, Emmermann 1993b, Saavedra-Alanis 1994, Geli 1993, Waltner 1995, Kitada 2001, Deng 1998, Shimokata 1998, Kojima 1998, Kitada 1998, Kitada 2003, Rudhe 2004, Murcha 2004, Nishino 2007, Naamati 2009, Ohtsuka 2009, Mossmann 2012, Greene 2012]
- mitochondrion; further papers [Kwasniak 2012]
- mitochondrion (2 components, proteolytic activity bearing, matrix-soluble MPP protein and activating processing enhancing protein which is partly associated with the inner surface of the inner membrane); Neurospora crassa [Hawlitschek 1988]
- mitochondrion (alpha-MPP: soluble); Neurospora crassa [Brunner 1995]
- mitochondrion (beta-MPP: membrane-associated); Neurospora crassa [Arretz 1994, Brunner 1995]
- mitochondrion (integral part of bc1-complex of respiratory chain); Spinacia oleracea [Sj๖ling 1994]
- mitochondrion (intermembrane space); Saccharomyces cerevisiae [Osman 2007]
- mitochondrion (matrix); Saccharomyces cerevisiae, Neurospora crassa, Rattus norvegicus, Neurospora sp., Bos taurus [Böhni 1983a, McAda 1983, Böhni 1983b, Hawlitschek 1988, Yang 1988, Jensen 1988, Witte 1988, Geli 1990, Schneider 1990, Yang 1991, Bassham 1994, Braun 1997, Song 1998]
- mitochondrion (mitochondrial matrix space); Homo sapiens, Saccharomyces cerevisiae [Mukhopadhyay 2007, Yoon 2007]
- mitochondrion (protein complex of the inner mitochondrial membrane); Triticum aestivum, Solanum tuberosum [Braun 1997]
- mitochondrion (subcellular localization study, overview); Dictyostelium discoideum [Nagayama 2010]
- mitosome; Giardia intestinalis [Smid 2008]
- mitosome (inner membrane, a tiny double-membrane-bounded reduced mitochondrion, the mitosome has no genome and must import all its proteins from the cytosol, scheme of Imp1 and Imp2 in the microsporidian mitosome, overview); Antonospora locustae [Burri 2006]
- soluble; Saccharomyces cerevisiae, Rattus norvegicus, Bos taurus, Neurospora crassa [Böhni 1983a, McAda 1983, Böhni 1983b, Miura 1986, Kumamoto 1986, Yang 1988, Jensen 1988, Kleiber 1990, Arretz 1994, Geli 1993]
- soluble (MAS1 becomes insoluble in the absence of MAS2, presumably by aggregation); Saccharomyces cerevisiae [Geli 1990]
- soluble (MAS1 protein); Saccharomyces cerevisiae [Witte 1988, Geli 1990]
- soluble (MPP protein); Neurospora crassa [Hawlitschek 1988]
- soluble (alpha-MPP); Neurospora crassa [Brunner 1995]
- thylakoid; Arabidopsis thaliana [Endow 2013]

Source tissue:
- expression analysis of the alpha-subunit of MPP during development, highest levels in vegetatively growing cells and during early development, marked downregulation after 10 h, alpha-MPPL and MPP activities completely disappear around the slug stage, overview; Dictyostelium discoideum [Nagayama 2010]
- adrenal cortex; Bos taurus [Kumamoto 1986]
- HEK-293T cell; Homo sapiens [Greene 2012]
- HeLa cell; Homo sapiens [Mukhopadhyay 2007]
- hypha; Neurospora crassa [Schneider 1990, Brunner 1995]
- leaf; Spinacia oleracea, Solanum tuberosum [Eriksson 1992, Sj๖ling 1994]
- liver; Rattus norvegicus [Kalousek 1993, Miura 1986, Kumamoto 1986, Kleiber 1990, Isaya 1991, Saavedra-Alanis 1994, Waltner 1995]
- tuber; Solanum tuberosum [Kalousek 1993, Eriksson 1992, Emmermann 1993a, Emmermann 1993b]

Post-translational modification:
- probably a lipoprotein; Saccharomyces cerevisiae [Böhni 1983a]
- proteolytic modification (the larger form of the alpha-subunit alpha-MPPH is cleaved, removing its N-terminal region, to produce the functional alpha-MPPL form); Dictyostelium discoideum [Nagayama 2010]

Variants:
- construction of a EGFP fused to a yeast aconitase presequence and 7-dietylamino-3-(4'-maleimidyl phenyl)-4-methyl coumarin-labelled yeast MPPs for fluorescence resonance energy transfer analysis; Saccharomyces cerevisiae [Nishino 2007]
- construction of alphaMPP237-GFP, a fusion protein in which the N-terminal 237 amino acids of alpha-MPP are fused to GFP for subcellular localization study; Dictyostelium discoideum [Nagayama 2010]
- deletion of ATP23 completely inhibits the assembly of the mitochondrial-encoded FO-subunits into the F1FO-ATP synthase, which is observed in wild-type mitochondria; Saccharomyces cerevisiae [Osman 2007]
- yeast aldehyde dehydrogenase and malate dehydrogenase are mutated so that they would not be processed by the enzyme after import into the mitochondrial matrix space, the mutant nonprocessed enzymes are functional but instable, the nonprocessed precursors are degraded in the matrix space, expression in HWTHL10 cells, overview; Saccharomyces cerevisiae [Mukhopadhyay 2007]
- yeast malate dehydrogenase and human, yeast, or rat liver aldehyde dehydrogenases are mutated so that they would not be processed by the enzyme after import into the mitochondrial matrix space, the mutant nonprocessed enzymes are functional but instable, the nonprocessed precursors are degraded in the matrix space, expression in HeLa cells, overview; Homo sapiens [Mukhopadhyay 2007]
- D188A (site-directed mutagenesis); Rattus norvegicus [Kitada 2001]
- D195A (site-directed mutagenesis); Rattus norvegicus [Kitada 2001, Kitada 2003]
- D195E (site-directed mutagenesis); Rattus norvegicus [Kitada 2001]
- D195N (site-directed mutagenesis); Rattus norvegicus [Kitada 2001]
- D324A (site-directed mutagenesis); Rattus norvegicus [Kitada 2003]
- D378N (constructed mutant); Saccharomyces cerevisiae [Shimokata 1998]
- D405N/D406N (constructed mutant); Saccharomyces cerevisiae [Shimokata 1998]
- D413A (site-directed mutagenesis); Rattus norvegicus [Kitada 2003]
- delW481-F482 (mutation has no effect on protein solubility, slightly unstable during long-term storage); Saccharomyces cerevisiae [Janata 2004]
- E129A (site-directed mutagenesis); Rattus norvegicus [Kitada 1998]
- E136A (site-directed mutagenesis); Rattus norvegicus [Kitada 1998]
- E136D (site-directed mutagenesis); Rattus norvegicus [Kitada 1998]
- E139A (site-directed mutagenesis); Rattus norvegicus [Kitada 1998]
- E168Q (site-directed mutation in the consensus metal-binding site, the active site residue mutant is proteolytically inactive, but shows processing of the Atp6 subunit of pre-F1FO-ATP synthase); Saccharomyces cerevisiae [Osman 2007]
- E177G (mutation does not affect enzymatic activity); Saccharomyces cerevisiae [Taylor 2001]
- E191A (site-directed mutagenesis); Rattus norvegicus [Kitada 2001, Kitada 2003]
- E191A/D195A (site-directed mutagenesis); Rattus norvegicus [Kitada 2003]
- E191D (site-directed mutagenesis); Rattus norvegicus [Kitada 2001]
- E191Q (site-directed mutagenesis); Rattus norvegicus [Kitada 2001]
- E197Q/E201Q (constructed mutant); Saccharomyces cerevisiae [Shimokata 1998]
- E217G (mutation does not affect enzymatic activity); Saccharomyces cerevisiae [Taylor 2001]
- E351Q (constructed mutant); Saccharomyces cerevisiae [Shimokata 1998]
- E351Q/D352N/E353Q (constructed mutant); Saccharomyces cerevisiae [Shimokata 1998]
- E353Q (constructed mutant); Saccharomyces cerevisiae [Shimokata 1998]
- E377Q (constructed mutant); Saccharomyces cerevisiae [Shimokata 1998]
- E377Q/D378N (constructed mutant); Saccharomyces cerevisiae [Shimokata 1998]
- E390Q/D391N (site-directed mutagenesis); Rattus norvegicus [Kitada 2003]
- E395D (constructed mutant); Saccharomyces cerevisiae [Shimokata 1998]
- E420A/D421A (site-directed mutagenesis); Rattus norvegicus [Kitada 2003]
- E47A (site-directed mutagenesis); Rattus norvegicus [Kitada 1998]
- E47D (site-directed mutagenesis); Rattus norvegicus [Kitada 1998]
- E59Q (site-directed mutagenesis); Rattus norvegicus [Kitada 1998]
- E73Q (alpha/beta complex); Saccharomyces cerevisiae [Kojima 2001]
- E73Q (cleavage-deficient mutant); Saccharomyces cerevisiae [Taylor 2001]
- E73Q (site-directed mutagenesis, active site mutant, forms dimers like the wild-type enzyme); Saccharomyces cerevisiae [Nishino 2007]
- E75A (site-directed mutagenesis); Rattus norvegicus [Kitada 1998]
- E75D (site-directed mutagenesis); Rattus norvegicus [Kitada 1998]
- E77A (site-directed mutagenesis); Rattus norvegicus [Kitada 1998]
- E77D (site-directed mutagenesis); Rattus norvegicus [Kitada 1998]
- E79A (site-directed mutagenesis); Rattus norvegicus [Kitada 1998]
- E79D (site-directed mutagenesis); Rattus norvegicus [Kitada 1998]
- H167A (site-directed mutation in the consensus metal-binding site, the mutant does not show processing of the Atp6 subunit of pre-F1FO-ATP synthase); Saccharomyces cerevisiae [Osman 2007]
- H171A (site-directed mutation in the consensus metal-binding site, the mutant does not show processing of the Atp6 subunit of pre-F1FO-ATP synthase); Saccharomyces cerevisiae [Osman 2007]
- H18A (constructed mutant); Saccharomyces cerevisiae [Shimokata 1998]
- H56R (site-directed mutagenesis); Rattus norvegicus [Kitada 1998]
- H60R (site-directed mutagenesis); Rattus norvegicus [Kitada 1998]
- Q190A (site-directed mutagenesis); Rattus norvegicus [Kitada 2001]
- Q350R (mutation does not affect enzymatic activity); Saccharomyces cerevisiae [Taylor 2001]
- R8A (constructed mutant); Saccharomyces cerevisiae [Shimokata 1998]
- S20A (mutation does not affect enzymatic activity); Saccharomyces cerevisiae [Taylor 2001]
- S84P (mutation does not affect enzymatic activity); Saccharomyces cerevisiae [Taylor 2001]
- W223F (mutation leads to a nearly entirely insoluble protein); Saccharomyces cerevisiae [Janata 2004]
- W223M (mutation leads to an entirely insoluble protein); Saccharomyces cerevisiae [Janata 2004]
- W481F (mutation has no effect on protein solubility); Saccharomyces cerevisiae [Janata 2004]
- W481H (mutation has no effect on protein solubility); Saccharomyces cerevisiae [Janata 2004]
- W481Y (mutation has no effect on protein solubility); Saccharomyces cerevisiae [Janata 2004]

References:
[Rawlings 1991] Rawlings, N.D.; Barrett, A.J. Homologues of insulinase, a new superfamily of metalloendopeptidases (1991), Biochem. J., 275, 389-391.
[Kalousek 1993] Kalousek, F.; Neupert, W.; Omura, T.; Schatz, G.; Schmitz, U.K. Uniform nomenclature for the mitochondrial peptidases cleaving precursors of mitochondrial proteins (1993), Trends Biochem. Sci., 18, 249.
[Böhni 1983a] Böhni, P.C.; Daum, G. Processing of mitochondrial polypeptide precursors in yeast (1983), Methods Enzymol., 97, 311-323.
[McAda 1983] McAda, P.C.; Douglas, M.G. A yeast mitochondrial chelator-sensitive protease that processes cytoplasmically synthesized protein precursors: isolation from yeast and assay (1983), Methods Enzymol., 97, 337-344.
[Böhni 1983b] Böhni, P.C.; Daum, G.; Schatz, G. Import of proteins into mitochondria. Partial purification of a matrix-located protease involved in cleavage of mitochondrial precursor polypeptides (1983), J. Biol. Chem., 258, 4937-4943.
[Miura 1986] Miura, S.; Amaya, Y.; Mori, M. A metalloprotease involved in the processing of mitochondrial precursor proteins (1986), Biochem. Biophys. Res. Commun., 134, 1151-1159.
[Kumamoto 1986] Kumamoto, T.; Omura, T. Characterization of a mitochondrial matrix protease catalyzing the processing of adrenodoxin precursor (1986), J. Biochem., 100, 247-254.
[Hawlitschek 1988] Hawlitschek, G.; Schneider, H.; Schmidt, B.; Tropschug, M.; Hartl, F.U.; Neupert, W. Mitochondrial protein import: identification of processing peptidase and of PEP, a processing enhancing protein (1988), Cell, 53, 795-806.
[Yang 1988] Yang, M.; Jensen, R.E.; Yaffe, M.P.; Oppliger, W.; Schatz, G. Import of proteins into yeast mitochondria: the purified matrix processing protease contains two subunits which are encoded by the nuclear MAS1 and MAS2 genes (1988), EMBO J., 7, 3857-3862.
[Jensen 1988] Jensen, R.E.; Yaffe, M.P. Import of proteins into yeast mitochondria: the nuclear MAS2 gene encodes a component of the processing protease that is homologous to the MAS1-encoded subunit (1988), EMBO J., 7, 3863-3871.
[Witte 1988] Witte, C.; Jensen, R.E.; Yaffe, M.P.; Schatz, G. MAS1, a gene essential for yeast mitochondrial assembly, encodes a subunit of the mitochondrial processing protease (1988), EMBO J., 7, 1439-1447.
[Kleiber 1990] Kleiber, J.; Kalousek, F.; Swaroop, M.; Rosenberg, L.E. The general mitochondrial matrix processing protease from rat liver: structural characterization of the catalytic subunit (1990), Proc. Natl. Acad. Sci. USA, 87, 7978-7982.
[Geli 1990] Geli, V.; Yang, M.; Suda, K.; Lustig, A.; Schatz, G. The MAS-encoded processing protease of yeast mitochondria. Overproduction and characterization of its two nonidentical subunits (1990), J. Biol. Chem., 265, 19216-19222.
[Schneider 1990] Schneider, H.; Arretz, M.; Wachter, E.; Neupert, W. Matrix processing peptidase of mitochondria. Structure-function relationships (1990), J. Biol. Chem., 265, 9881-9887.
[Isaya 1991] Isaya, G.; Kalousek, F.; Fenton, W.A.; Rosenberg, L.E. Cleavage of precursors by the mitochondrial processing peptidase requires a compatible mature protein or an intermediate octapeptide (1991), J. Cell Biol., 113, 65-76.
[Yang 1991] Yang, M.; Geli, V.; Oppliger, W.; Suda, K.; James, P.; Schatz, G. The MAS-encoded processing protease of yeast mitochondria. Interaction of the purified enzyme with signal peptides and a purified precursor protein (1991), J. Biol. Chem., 266, 6416-6423.
[Eriksson 1992] Eriksson, A.C.; Glaser, E. Mitochondrial processing proteinase: a general processing proteinase of spinach leaf mitochondria is a membrane-bound enzyme (1992), Biochim. Biophys. Acta, 1140, 208-214.
[Emmermann 1993a] Emmermann, M.; Schmitz, U.K. The cytochrome c reductase integrated processing peptidase from potato mitochondria belongs to a new class of metalloendoproteases (1993), Plant Physiol., 103, 615-620.
[Emmermann 1993b] Emmermann, M.; Braun, H.P.; Arretz, M.; Schmitz, U.K. Characterization of the bifunctional cytochrome c reductase-processing peptidase complex from potato mitochondria (1993), J. Biol. Chem., 268, 18936-18942.
[Saavedra-Alanis 1994] Saavedra-Alanis, V.M.; Rysavy, P.; Rosenberg, L.E.; Kalousek, F. Rat liver mitochondrial processing peptidase. Both alpha- and beta-subunits are required for activity (1994), J. Biol. Chem., 269, 9284-9288.
[Arretz 1994] Arretz, M.; Schneider, H.; Guiard, B.; Brunner, M.; Neupert, W. Characterization of the mitochondrial processing peptidase of Neurospora crassa (1994), J. Biol. Chem., 269, 4959-4967.
[Geli 1993] Geli, V. Functional reconstitution in Escherichia coli of the yeast mitochondrial matrix peptidase from its two inactive subunits (1993), Proc. Natl. Acad. Sci. USA, 90, 6247-6251.
[Sj๖ling 1994] Sj๖ling, S.; Eriksson, A.C.; Glaaser, E. A helical element in the C-terminal domain of the N. plumbaginifolia F1 beta presequence is important for recognition by the mitochondrial processing peptidase (1994), J. Biol. Chem., 269, 32059-32062.
[Bassham 1994] Bassham, D.C.; Creighton, A.M.; Arretz, M.; Brunner, M.; Robinson, C. Efficient but aberrant cleavage of mitochondrial precursor proteins by the chloroplast stromal processing peptidase (1994), Eur. J. Biochem., 221, 523-528.
[Brunner 1995] Brunner, M.; Neupert, W. Purification and characterization of mitochondrial processing peptidase of Neurospora crassa (1995), Methods Enzymol., 248, 717-728.
[Waltner 1995] Waltner, M.; Weiner, H. Conversion of a nonprocessed mitochondrial precursor protein into one that is processed by the mitochondrial processing peptidase (1995), J. Biol. Chem., 270, 26311-26317.
[Kitada 2001] Kitada, S.; Kojima, K.; Ito, A. Glu191 and Asp195 in rat mitochondrial processing peptidase beta subunit are involved in effective cleavage of precursor protein through interaction with the proximal arginine (2001), Biochem. Biophys. Res. Commun., 287, 594-599.
[Braun 1997] Braun, H.P.; Schmitz, U.K. The mitochondrial processing peptidase (1997), Int. J. Biochem. Cell Biol., 29, 1043-1045.
[Song 1998] Song, M.C.; Ogishima, T.; Ito, A. Importance of residues carboxyl terminal relative to the cleavage site in substrates of mitochondrial processing peptidase for their specific recognition and cleavage (1998), J. Biochem., 124, 1045-1049.
[Deng 1998] Deng, K.; Zhang, L.; Kachurin, A.M.; Yu, L.; Xia, D.; Kim, H.; Deisenhofer, J.; Yu, C.A. Activation of a matrix processing peptidase from the crystalline cytochrome bc1 complex of bovine heart mitochondria (1998), J. Biol. Chem., 273, 20752-20757.
[Shimokata 1998] Shimokata, K.; Kitada, S.; Ogishima, T.; Ito, A. Role of alpha-subunit of mitochondrial processing peptidase in substrate recognition (1998), J. Biol. Chem., 273, 25158-25163.
[Kojima 1998] Kojima, K.; Kitada, S.; Shimokata, K.; Ogishima, T.; Ito, A. Cooperative formation of a substrate binding pocket by alpha- and beta-subunits of mitochondrial processing peptidase (1998), J. Biol. Chem., 273, 32542-32546.
[Kitada 1998] Kitada, S.; Kojima, K.; Shimokata, K.; Ogishima, T.; Ito, A. Glutamate residues required for substrate binding and cleavage activity in mitochondrial processing peptidase (1998), J. Biol. Chem., 273, 32547-32553.
[Kojima 2001] Kojima, K.; Kitada, S.; Ogishima, T.; Ito, A. A proposed common structure of substrates bound to mitochondrial processing peptidase (2001), J. Biol. Chem., 276, 2115-2121.
[Kitada 2003] Kitada, S.; Yamasaki, E.; Kojima, K.; Ito, A. Determination of the cleavage site of the presequence by mitochondrial processing peptidase on the substrate binding scaffold and the multiple subsites inside a molecular cavity (2003), J. Biol. Chem., 278, 1879-1885.
[Taylor 2001] Taylor, A.B.; Smith, B.S.; Kitada, S.; Kojima, K.; Miyaura, H.; Otwinowski, Z.; Ito, A.; Deisenhofer, J. Crystal structures of mitochondrial processing peptidase reveal the mode for specific cleavage of import signal sequences (2001), Structure, 9, 615-625.
[Janata 2004] Janata, J.; Hola, K.; Kubala, M.; Gakh, O.; Parkhomenko, N.; Matuskova, A.; Kutejova, E.; Amler, E. Substrate evokes translocation of both domains in the mitochondrial processing peptidase alpha-subunit during which the C-terminus acts as a stabilizing element (2004), Biochem. Biophys. Res. Commun., 316, 211-217.
[Rudhe 2004] Rudhe, C.; Clifton, R.; Chew, O.; Zemam, K.; Richter, S.; Lamppa, G.; Whelan, J.; Glaser, E. Processing of the dual targeted precursor protein of glutathione reductase in mitochondria and chloroplasts (2004), J. Mol. Biol., 343, 639-647.
[Murcha 2004] Murcha, M.W.; Elhafez, D.; Millar, A.H.; Whelan, J. The N-terminal extension of plant mitochondrial carrier proteins is removed by two-step processing: the first cleavage is by the mitochondrial processing peptidase (2004), J. Mol. Biol., 344, 443-454.
[Nishino 2007] Nishino, T.G.; Kitano, K.; Kojima, K.; Ogishima, T.; Ito, A.; Kitada, S. Spatial orientation of mitochondrial processing peptidase and a preprotein revealed by fluorescence resonance energy transfer (2007), J. Biochem., 141, 889-895.
[Mukhopadhyay 2007] Mukhopadhyay, A.; Yang, C.S.; Wei, B.; Weiner, H. Precursor protein is readily degraded in mitochondrial matrix space if the leader is not processed by mitochondrial processing peptidase (2007), J. Biol. Chem., 282, 37266-37275.
[Yoon 2007] Yoon, T.; Dizin, E.; Cowan, J.A. N-terminal iron-mediated self-cleavage of human frataxin: regulation of iron binding and complex formation with target proteins (2007), J. Biol. Inorg. Chem., 12, 535-542.
[Osman 2007] Osman, C.; Wilmes, C.; Tatsuta, T.; Langer, T. Prohibitins interact genetically with Atp23, a novel processing peptidase and chaperone for the F1Fo-ATP synthase (2007), Mol. Biol. Cell, 18, 627-635.
[Burri 2006] Burri, L.; Williams, B.A.; Bursac, D.; Lithgow, T.; Keeling, P.J. Microsporidian mitosomes retain elements of the general mitochondrial targeting system (2006), Proc. Natl. Acad. Sci. USA, 103, 15916-15920.
[Nagayama 2008] Nagayama, K.; Itono, S.; Yoshida, T.; Ishiguro, S.; Ochiai, H.; Ohmachi, T. Antisense RNA inhibition of the beta subunit of the Dictyostelium discoideum mitochondrial processing peptidase induces the expression of mitochondrial proteins (2008), Biosci. Biotechnol. Biochem., 72, 1836-1846.
[Smid 2008] Smid, O.; Matuskova, A.; Harris, S.R.; Kucera, T.; Novotny, M.; Horvathova, L.; Hrdy, I.; Kutejova, E.; Hirt, R.P.; Embley, T.M.; Janata, J.; Tachezy, J. Reductive evolution of the mitochondrial processing peptidases of the unicellular parasites trichomonas vaginalis and giardia intestinalis (2008), PLoS Pathog., 4, e1000243.
[Naamati 2009] Naamati, A.; Regev-Rudzki, N.; Galperin, S.; Lill, R.; Pines, O. Dual targeting of Nfs1 and discovery of its novel processing enzyme, Icp55 (2009), J. BIOL. CHEM., 284, 30200-30208.
[Nagayama 2010] Nagayama, K.; Ohmachi, T. Mitochondrial processing peptidase activity is controlled by the processing of alpha-MPP during development in Dictyostelium discoideum (2010), Microbiology, 156, 978-989.
[Ohtsuka 2009] Ohtsuka, J.; Ichihara, Y.; Ebihara, A.; Nagata, K.; Tanokura, M. Crystal structure of TTHA1264, a putative M16-family zinc peptidase from Thermus thermophilus HB8 that is homologous to the β subunit of mitochondrial processing peptidase (2009), Proteins, 75, 774-780.
[Mossmann 2012] Mossmann, D.; Meisinger, C.; Voegtle, F. Processing of mitochondrial presequences (2012), Biochim. Biophys. Acta, 1819, 1098-1106.
[Teixeira 2013] Teixeira, P.; Glaser, E. Processing peptidases in mitochondria and chloroplasts (2013), Biochim. Biophys. Acta, 1833, 360-370.
[Greene 2012] Greene, A.; Grenier, K.; Aguileta, M.; Muise, S.; Farazifard, R.; Haque, M.; McBride, H.; Park, D.; Fon, E. Mitochondrial processing peptidase regulates PINK1 processing, import and Parkin recruitment (2012), EMBO Rep., 13, 378-385.
[Endow 2013] Endow, J.; Inoue, K. Stable complex formation of thylakoidal processing peptidase and PGRL1 (2013), FEBS Lett., 587, 2226-2231.
[Mach 2013] Mach, J.; Poliak, P.; Matuskova¡, A.; Zarsky V.; Janata, J.; Lukes, J.; Tachezy, J. An advanced system of the mitochondrial processing peptidase and core protein family in Trypanosoma bruceiand multiple origins of the Core I subunit in eukaryotes (2013), Genome Biol. Evol., 5, 860-875.
[Desy 2012] Desy, S.; Schneider, A.; Mani, J. Trypanosoma brucei has a canonical mitochondrial processing peptidase (2012), Mol. Biochem. Parasitol., 185, 161-164.
[Kwasniak 2012] Kwasniak, M.; Pogorzelec, L.; Migdal, I.; Smakowska, E.; Janska, H. Proteolytic system of plant mitochondria (2012), Physiol. Plant., 145, 187-195.
[Jobling 2015] Jobling, R.K.; Assoum, M.; Gakh, O.; Blaser, S.; Raiman, J.A.; Mignot, C.; Roze, E.; Duerr, A.; Brice, A.; Levy, N.; Prasad, C.; Paton, T.; Paterson, A.D.; Roslin, N.M.; Marshall, C.R.; Desvignes, J.P.; Roeckel-Trevisiol, N.; Scherer, S.W.; Rouleau, G.A.; Megarbane, A.; Isaya, G.; Delague, V.; Yoon, G. PMPCA mutations cause abnormal mitochondrial protein processing in patients with non-progressive cerebellar ataxia (2015), Brain, 138, 1505-1517 .
[Joshi 2016] Joshi, M.; Anselm, I.; Shi, J.; Bale, T.A.; Towne, M.; Schmitz-Abe, K.; Crowley, L.; Giani, F.C.; Kazerounian, S.; Markianos, K.; Lidov, H.G.; Folkerth, R.; Sankaran, V.G.; Agrawal, P.B. Mutations in the substrate binding glycine-rich loop of the mitochondrial processing peptidase-alpha protein (PMPCA) cause a severe mitochondrial disease (2016), Cold Spring Harb. Mol. Case Stud., 2, a000786 .
[Marcondes 2015] Marcondes, M.F.; Alves, F.M.; Assis, D.M.; Hirata, I.Y.; Juliano, L.; Oliveira, V.; Juliano, M.A. Substrate specificity of mitochondrial intermediate peptidase analysed by a support-bound peptide library (2015), FEBS open bio, 5, 429-436 .
[Burkhart 2015] Burkhart, J.M.; Taskin, A.A.; Zahedi, R.P.; Voegtle, F.N. Quantitative profiling for substrates of the mitochondrial presequence processing protease reveals a set of nonsubstrate proteins increased upon proteotoxic stress (2015), J. Proteome Res., 14, 4550-4563 .